Protein lipoylation via endogenous pathway in Aspergillus nidulans (strain FGSC A4 / ATCC 38163 / CBS 112.46 / NRRL 194 / M139) (Emericella nidulans)

Class: Protein modification

Sub-pathway: protein N(6)-(lipoyl)lysine from octanoyl-[acyl-carrier-protein]
Step 2 of 2: Lipoyl synthase, mitochondrial, gene AN9486, UniProt Q5AQE4, EC 2.8.1.8
  [[Fe-S] cluster scaffold protein carrying a second [4Fe-4S](2+) cluster] + N(6)-octanoyl-L-lysyl-[protein] + 2 oxidized [2Fe-2S]-[ferredoxin] + 2 S-adenosyl-L-methionine + 4 H(+) = [[Fe-S] cluster scaffold protein] + N(6)-[(R)-dihydrolipoyl]-L-lysyl-[protein] + 4 Fe(3+) + 2 hydrogen sulfide + 2 5'-deoxyadenosine + 2 L-methionine + 2 reduced [2Fe-2S]-[ferredoxin] [RHEA:16585]
  Cofactors: [4Fe-4S] cluster
  Location: Mitochondrion
  Evidence for the pathway: by sequence model
